Complex: integrin alpha6-beta4 complex
Organism: Mus musculus
Complex Portal accession: CPX-3120
Also called: α6β1 integrin complex; alpha-6/beta-4 integrin complex
Assembly: Heterodimer

Cell adhesion, bi-directional signaling receptor which functions as a link between the extra-cellular matrix and the cytoskeleton. Receptor for laminin. It plays a critical structural role in the hemidesmosome of epithelial cells.

Properties: Heterodimer of an alpha and a beta subunit. The alpha subunit is composed of an heavy and a light chain linked by a disulfide bond. The ligand-binding site forms in a region at the intersection of the integrin alpha-chain beta-propeller and the betaI domain, with the alpha chain being central in determining ligand specificity.

Gene Ontology: transmembrane signaling receptor activity (GO:0004888); integrin-mediated signaling pathway (GO:0007229); cell-matrix adhesion (GO:0007160); alpha6-beta4 integrin complex (GO:0034676)

Components:
1. Itgb4 (Integrin beta-4, UniProt A2A863), 1 copy
2. Itga6 (Integrin alpha-6, UniProt Q61739), 1 copy

Evidence: biological system reconstruction evidence based on inference from background scientific knowledge used in manual assertion (ECO:0005547)
References: PMID 19693543, PMID 12297042